gbx2 (ZFIN:ZDB-GENE-020509-2)
GO-CAM causal activity model. Organism: Danio rerio.

Annotated activities:
- gbx2 has DNA-binding transcription factor activity, RNA polymerase II-specific [PMID 28756106]
- gbx2 acts causally upstream of or within telencephalon regionalization [PMID 29289755]
- gbx2 acts causally upstream of or within cerebellum development [PMID 24183937]
- gbx2 acts causally upstream of or within hindbrain development [PMID 21360792]